MNXR167496: reaction in the MetaNetX namespace

Reaction: (5Z,8Z,11Z,14Z)-eicosatetraenoyl-CoA + 1',3'-bis-[1-acyl-sn-glycero-3-phospho]-glycerol = 1'-[1-acyl-2-(5Z,8Z,11Z,14Z)-eicosatetraenoyl-sn-glycero-3-phospho],3'-[1-acyl,2-hydroxy-sn-glycero-3-phospho]-glycerol + CoA
Mass and charge balanced.
Compounds:
- (5Z,8Z,11Z,14Z)-eicosatetraenoyl-CoA (MNXM1104493; chebi:57368), C41H62N7O17P3S, charge -4, SMILES CCCCC/C=C\C/C=C\C/C=C\C/C=C\CCCC(=O)SCCNC(=O)CCNC(=O)[C@H](O)C(C)(C)COP(=O)([O-])OP(=O)([O-])OC[C@H]1O[C@@H](N2C=NC3=C2N=CN=C3N)[C@H](O)[C@@H]1OP(=O)([O-])[O-]
- 1',3'-bis-[1-acyl-sn-glycero-3-phospho]-glycerol (MNXM1621; chebi:75137), C11H18O15P2*2, charge -2, SMILES [*]C(=O)OC[C@@H](O)COP(=O)([O-])OCC(O)COP(=O)([O-])OC[C@H](O)COC([*])=O
- 1'-[1-acyl-2-(5Z,8Z,11Z,14Z)-eicosatetraenoyl-sn-glycero-3-phospho],3'-[1-acyl,2-hydroxy-sn-glycero-3-phospho]-glycerol (MNXM146731; chebi:75996), C31H48O16P2*2, charge -2, SMILES [*]C(=O)OC[C@@H](O)COP(=O)([O-])OCC(O)COP(=O)([O-])OC[C@@H](COC([*])=O)OC(=O)CCC/C=C\C/C=C\C/C=C\C/C=C\CCCCC
- CoA (MNXM727276; chebi:57287), C21H32N7O16P3S, charge -4, SMILES CC(C)(COP(=O)([O-])OP(=O)([O-])OC[C@H]1O[C@@H](N2C=NC3=C2N=CN=C3N)[C@H](O)[C@@H]1OP(=O)([O-])[O-])[C@@H](O)C(=O)NCCC(=O)NCCS

The same reaction in each source database:
- Rhea 38639: 1',3'-bis-[1-acyl-sn-glycero-3-phospho]-glycerol + (5Z,8Z,11Z,14Z)-eicosatetraenoyl-CoA = 1'-[1-acyl-2-(5Z,8Z,11Z,14Z)-eicosatetraenoyl-sn-glycero-3-phospho],3'-[1-acyl,2-hydroxy-sn-glycero-3-phospho]-glycerol + CoA
